Neural crest differentiation
Organism: Homo sapiens. WikiPathways WP2064.
Classified as: regulatory pathway; neural crest derived neuron; migratory cranial neural crest cell

Gene regulatory network model of cranial neural crest cell (CNCC) development, adaped from PMID: 19575671. Most interactions in the model are proposed to regulate transcription of core factors involved involved in neural crest and downstream progenitor specification. Transcriptional regulation arrows are proposed to promote transcription, unless a graphical T-bar is present at the end of the arrow (commented to be inhibitors of transcriptional regulation). Additional gene information was obtained from http://www.ncbi.nlm.nih.gov/books/NBK53143

When citing this pathway, please reference the source publication (PMID: 19575671).

Proteins on this pathway have targeted assays available via the CPTAC Assay Portal

Steps of the pathway:
- (WNT1, WNT3A, WNT8A) binds FZD3
- (DVL3, DVL2, DVL1) needs FZD3
- (DVL3, DVL2, DVL1) inhibits (AXIN2, AXIN1)
- GSK3B needs (AXIN2, AXIN1)
- GSK3B inhibits CTNNB1
- CTNNB1 binds (TCF7L1, TCF4)
- (TCF7L1, TCF4) -> GBX2 (transcription/translation)
- (TCF7L1, TCF4) -> ZIC1 (transcription/translation)
- (TCF7L1, TCF4) -> (PAX3, PAX7) (transcription/translation)
- (TCF7L1, TCF4) -> MSX1 (transcription/translation)
- (TCF7L1, TCF4) -> FOXD3 (transcription/translation)
- (TCF7L1, TCF4) -> Snail/Slug (SNAI1, SNAI2) (transcription/translation)
- (TCF7L1, TCF4) -> ID1 (transcription/translation)
- (TCF7L1, TCF4) -> SOX10 (transcription/translation)
- (TCF7L1, TCF4) -> SOX9 (transcription/translation)
- GBX2 -> (PAX3, PAX7) (transcription/translation)
- GBX2 -> MSX1 (transcription/translation)
- (PAX3, PAX7) -> FOXD3 (transcription/translation)
- (PAX3, PAX7) -> Snail/Slug (SNAI1, SNAI2) (transcription/translation)
- FOXD3 -> TWIST1 (transcription/translation)
- FOXD3 -> CDH2 (transcription/translation) (inhitory transcriptional regulation)
- FOXD3 -> ITGB1 (transcription/translation)
- FOXD3 -> CDH7 (transcription/translation)
- Snail/Slug (SNAI1, SNAI2) -> FOXD3 (transcription/translation)
- Snail/Slug (SNAI1, SNAI2) -> TWIST1 (transcription/translation)
- Snail/Slug (SNAI1, SNAI2) -> SOX10 (transcription/translation)
- Snail/Slug (SNAI1, SNAI2) -> CDH6 (transcription/translation) (inhitory transcriptional regulation)
- Snail/Slug (SNAI1, SNAI2) -> CDH1 (transcription/translation) (inhitory transcriptional regulation)
- SOX10 -> FOXD3 (transcription/translation)
- SOX10 -> Snail/Slug (SNAI1, SNAI2) (transcription/translation)
- SOX10 -> SOX9 (transcription/translation)
- SOX10 -> CDH2 (transcription/translation) (inhitory transcriptional regulation)
- SOX10 -> ITGB1 (transcription/translation)
- SOX9 -> Snail/Slug (SNAI1, SNAI2) (transcription/translation)
- SOX9 -> SOX10 (transcription/translation)
- MSX1 -> ZIC1 (transcription/translation)
- MSX1 -> TFAP2A (transcription/translation)
- MSX1 -> FOXD3 (transcription/translation)
- MSX1 -> Snail/Slug (SNAI1, SNAI2) (transcription/translation)
- ZIC1 -> (PAX3, PAX7) (transcription/translation)
- ZIC1 -> FOXD3 (transcription/translation)
- ZIC1 -> ID1 (transcription/translation)
- ZIC1 -> MYC (transcription/translation)
- MYC -> (PAX3, PAX7) (transcription/translation)
- MYC -> MSX1 (transcription/translation)
- MYC -> ID1 (transcription/translation)
- TFAP2A -> (PAX3, PAX7) (transcription/translation)
- TFAP2A -> MSX1 (transcription/translation)
- TFAP2A -> Snail/Slug (SNAI1, SNAI2) (transcription/translation)
- TFAP2A -> ID1 (transcription/translation)
- TFAP2A -> MYC (transcription/translation)
- SOX10 -> SOX10 (transcription/translation)
- (BMP7, BMP4) -- BMP4
- BMP4 leads to SMAD1
- SMAD1 -> ZIC1 (transcription/translation)
- SMAD1 -> DLX5 (transcription/translation)
- SMAD1 -> (PAX3, PAX7) (transcription/translation)
- SMAD1 -> MSX1 (transcription/translation)
- SMAD1 -> MSX2 (transcription/translation)
- SMAD1 -> Snail/Slug (SNAI1, SNAI2) (transcription/translation)
- SMAD1 -> ID1 (transcription/translation)
- DLX5 -> MSX1 (transcription/translation)
- (DLL3, DLL4, DLL1) binds (NOTCH1, NOTCH4, NOTCH2, NOTCH3)
- (NOTCH1, NOTCH4, NOTCH2, NOTCH3) -> MSX1 (transcription/translation)
- (NOTCH1, NOTCH4, NOTCH2, NOTCH3) -> HEY2 (transcription/translation)
- (NOTCH1, NOTCH4, NOTCH2, NOTCH3) -> TWIST1 (transcription/translation)
- (NOTCH1, NOTCH4, NOTCH2, NOTCH3) -> SOX10 (transcription/translation)
- (NOTCH1, NOTCH4, NOTCH2, NOTCH3) -> (HES5, HES1) (transcription/translation) (this step inhibits Sensory Neurons)
- (NOTCH1, NOTCH4, NOTCH2, NOTCH3) -> RBPJ (transcription/translation)
- HEY2 -> FOXD3 (transcription/translation)
- HEY2 -> Snail/Slug (SNAI1, SNAI2) (transcription/translation)
- (HES5, HES1) -> GFAP (transcription/translation)
- GFAP -> Glia (transcription/translation)
- RBPJ leads to (HES5, HES1) (dashed line)
- (HES5, HES1) -> COL2A1 (transcription/translation)
- HOXA1 -> ZIC1 (transcription/translation)
- HOXA1 -> LHX5 (transcription/translation)
- HOXA1 -> FOXD3 (transcription/translation)
- SOX5 -> Snail/Slug (SNAI1, SNAI2) (transcription/translation)
- SOX5 -> RHOB (transcription/translation)
- SOX5 -> FOXD3 (transcription/translation) (inhitory transcriptional regulation)
- SOX5 -> SOX10 (transcription/translation) (inhitory transcriptional regulation)
- FOXD3 -> FOXD3 (transcription/translation) (inhitory transcriptional regulation)
- FOXD3 -> Snail/Slug (SNAI1, SNAI2) (transcription/translation) (inhitory transcriptional regulation)
- MYB -> SOX10 (transcription/translation)
- MYB -> ETS1 (transcription/translation)
- ETS1 -> SOX10 (transcription/translation)
- (FGF2, FGF8, FGF19) binds (FGFR1, FGFR2, FGFR3)
- (FGFR1, FGFR2, FGFR3) leads to Nuclear TFs
- Nuclear TFs -> ZIC1 (transcription/translation)
- Nuclear TFs -> (PAX3, PAX7) (transcription/translation)
- Nuclear TFs -> MSX1 (transcription/translation)
- Nuclear TFs -> ZIC5 (transcription/translation)
- Nuclear TFs -> Snail/Slug (SNAI1, SNAI2) (transcription/translation)
- (NFKB1, NFKB2) -> SOX10 (transcription/translation)
- (PAX3, PAX7) -> SOX10 (transcription/translation)
- TFAP2A -> SOX10 (transcription/translation)
- ID1 inhibits [Differentiation]
- [Differentiation] -> SOX10 (transcription/translation)
- [Differentiation] -> SOX9 (transcription/translation)
- SOX10 -> MITF (transcription/translation)
- SOX10 -> DCT (transcription/translation)
- MITF -> DCT (transcription/translation)
- SOX9 -> COL11A2 (transcription/translation)
- SOX9 -> COL2A1 (transcription/translation)
- SOX9 -> MIA (transcription/translation)
- ISL1 -> NEUROG1 (transcription/translation) (inhitory transcriptional regulation)
- ISL1 -> (LHX1, LHX2) (transcription/translation) (inhitory transcriptional regulation)
- ISL1 -> (OLIG1, OLIG2) (transcription/translation) (inhitory transcriptional regulation)
- (LHX1, LHX2) -> Sensory Neurons (transcription/translation)
- (OLIG1, OLIG2) -> Sensory Neurons (transcription/translation)
- FOXD3 -> PAX3 (transcription/translation) (inhitory transcriptional regulation)
- PAX3 -> MITF (transcription/translation)
- MITF -> Glia (transcription/translation)
- (PAX3, PAX7) -> MITF (transcription/translation)
- SOX10 -> NEUROG1 (transcription/translation)
- SOX10 -> GJB1 (transcription/translation)
- SOX10 -> ASCL1 (transcription/translation)
- SOX10 -> MPZ (transcription/translation)
- SOX10 -> PHOX2B (transcription/translation)
- SOX10 -> PMP22 (transcription/translation)
- SOX10 -> MBP (transcription/translation)
- GJB1 -> Glia (transcription/translation)
- ASCL1 -> Autonomic Nervous System (transcription/translation)
- MPZ -> Glia (transcription/translation)
- PMP22 -> Glia (transcription/translation)
- MBP -> Glia (transcription/translation)
- SOX5 -> COL2A1 (transcription/translation)
- SOX5 binds CTBP2
- SOX5 binds (HDAC1, HDAC2, HDAC3, HDAC4, HDAC5, HDAC6, HDAC7, HDAC8, HDAC9, HDAC10, HDAC11)
- CTBP2 -> MITF (transcription/translation) (inhitory transcriptional regulation)
- CTBP2 inhibits MITF
- CTBP2 -> DCT (transcription/translation) (inhitory transcriptional regulation)
- (HDAC1, HDAC2, HDAC3, HDAC4, HDAC5, HDAC6, HDAC7, HDAC8, HDAC9, HDAC10, HDAC11) -> MITF (transcription/translation) (inhitory transcriptional regulation)
- (HDAC1, HDAC2, HDAC3, HDAC4, HDAC5, HDAC6, HDAC7, HDAC8, HDAC9, HDAC10, HDAC11) -> DCT (transcription/translation) (inhitory transcriptional regulation)
- HOXB1 -> Glia (transcription/translation)

Also drawn, without a connecting line: PRTG; TBX6; TLX2; TFAP2B; DMBX1; HAND1; OLIG3

Gene products (101): BMP7, RHOB, MYB, ITGB1, WNT1, TFAP2A, ZIC1, PAX3, PAX7, DLX5, MSX1, MSX2, FOXD3, SNAI1, SNAI2, WNT3A, FZD3, GSK3B, CTNNB1, TCF7L1, TCF4, GBX2, AXIN2, AXIN1, DVL3, DVL2, DVL1, BMP4, SMAD1, ID1, NOTCH1, DLL3, NOTCH4, NOTCH2, DLL4, NOTCH3, DLL1, HEY2, TWIST1, SOX10, FGF2, HES5, HES1, RBPJ, FGFR1, FGFR2, FGFR3, ZIC5, MYC, SOX9, ISL1, CDH6, CDH2, CDH1, SOX5, ETS1, NFKB1, CDH7, NFKB2, NEUROG1, PHOX2B, GFAP, OLIG1, OLIG2, GJB1, ASCL1, MITF, PMP22, MPZ, MBP, LHX1, LHX2, FGF8, FGF19, HDAC1, HDAC2, HDAC3, HDAC4, HDAC5, HDAC6, HDAC7, HDAC8, HDAC9, HDAC10, HDAC11, CTBP2, DCT, COL2A1, COL11A2, MIA, WNT8A, HOXB1, PRTG, OLIG3, TBX6, HOXA1, LHX5, TLX2, TFAP2B, DMBX1, HAND1

Linked pathways: Differentiation
Diagram labels: Neural plate border; Other Implicated; (intermed); (high); Delta; Premigratory CNCC; Epidermis; Neural plate; Mesoderm; Migratory CNCC; Neurons/glia; Melanocytes; Chondrocytes
Literature for components:
- WNT8A: PMID 14973296
- HOXB1: PMID 12815623
- PRTG: PMID 21108791
- OLIG3: PMID 15731351
- TBX6: PMID 20083100
- HOXA1: PMID 21784065
- TLX2: PMID 16402914
- TFAP2B: PMID 15944192
- DMBX1: PMID 16845469
- HAND1: PMID 16845469
References:
- Betancur P et al. (2010) Assembling neural crest regulatory circuits into a gene regulatory network. Annu Rev Cell Dev Biol. PMID 19575671
- Takahashi KF et al. (2010) Protogenin, a new member of the immunoglobulin superfamily, is implicated in the development of the mouse lower first molar. BMC Dev Biol. PMID 21108791
- Arenkiel BR et al. (2003) Hoxb1 neural crest preferentially form glia of the PNS. Dev Dyn. PMID 12815623
- Filippi A et al. (2005) The basic helix-loop-helix olig3 establishes the neural plate boundary of the trunk and is necessary for development of the dorsal spinal cord. Proc Natl Acad Sci U S A. PMID 15731351
- Borghini S et al. (2006) The TLX2 homeobox gene is a transcriptional target of PHOX2B in neural-crest-derived cells. Biochem J. PMID 16402914
- Ohtoshi A et al. (2006) Generation and maintenance of Dmbx1 gene-targeted mutant alleles. Mamm Genome. PMID 16845469
- Knight RD et al. (2005) AP2-dependent signals from the ectoderm regulate craniofacial development in the zebrafish embryo. Development. PMID 15944192
- Lewis JL et al. (2004) Reiterated Wnt signaling during zebrafish neural crest development. Development. PMID 14973296
- Makki N et al. (2011) Identification of novel Hoxa1 downstream targets regulating hindbrain, neural crest and inner ear development. Dev Biol. PMID 21784065
- Callery EM et al. (2010) A divergent Tbx6-related gene and Tbx6 are both required for neural crest and intermediate mesoderm development in Xenopus. Dev Biol. PMID 20083100